quercetin sulfate biosynthesis

Organisms with evidence: Arabidopsis thaliana, Flaveria bidentis, Flaveria chlorifolia
Source: PlantCyc 17.0

Identifier: PWY-6199
Pathway class: Flavonol Biosynthesis
Part of: superpathway of flavones and derivatives biosynthesis
Expected taxonomic range: Viridiplantae
References: PMID 17095238, 1309801, 1741382, 16666908, 17587669

Summary:
Flavonoids are a class of plant secondary metabolites widely distributed in the plant kingdom. Over 10,000 flavonoids have been described in the literature [PMID 17587669]. They display important functions as attractants for pollinators, protective agents against UV light and various pathogens, antibiotics, and signal molecules involved in symbiosis with Rhizobia. Apart from their biological functions, they are also known for their antioxidant and anticancer and other bioactivities in humans. Flavonoids are usually found as water-soluble glycosides. However, the occurrence of methoxylated, acylated or sulfated derivatives of flavonoids have also been reported in plants. The presence of over 80 different flavonoids sulfates has been reported from various plant species. Enzymatic sulfonation of flavonoids is catalyzed by a family of sulfotransferases (STs) that transfer the sulfonate group of 3'-phosphoadenylyl-sulfate to the hydroxyl group of a flavonoid to produce a sulfate flavonoid ester.

Reactions in order:
1. quercetin + 3'-phosphoadenylyl-sulfate => H+ + adenosine 3',5'-bisphosphate + quercetin 3-sulfate (EC 2.8.2.25; FLAVONOL-3-SULFOTRANSFERASE-RXN)
   enzyme: quercetin 3-sulfotransferase [Flaveria chlorifolia], gene not recorded; evidence: PMID 1309801. Note: A flavonol sulfotransferase purified from Flaveria chloraefolia has been shown to transfer the sulfate group from 3'-phosphoadenosine 5'-phosphosulfate to the 3-hydroxyl group of flavonol aglycones.
   enzyme: quercetin 3-sulfotransferase [Arabidopsis thaliana], encoded by AT3G45070; evidence: PMID 7991681, 17095238. Note: A flavonoid 7-sulfotransferase from Arabidopsis thaliana, AtST3a, was cloned and characterized. The recombinant protein exhibited strict specificity for position 7 of flavonoids. However, unlike the flavonoid 7-sulfotransferase from Flaveria bidentis, AtST3a was found to accept a number of flavonols and flavone aglycones, as well as their monosulfate esters as substrates.
   enzyme: quercetin 3-sulfotransferase [Flaveria bidentis], gene not recorded; evidence: PMID 7991681. Note: A cDNA clone, encoding flavonol 3-sulfotransferase (F3-ST), was isolated from Flaveria bidentis (pBFST3) and expressed in Escherichia coli. The purified enzyme exhibited a high affinity for the flavonol aglycones, quercetin, and its 7-methyl derivative, rhamnetin. Addition of either quercetin 3-sulfate or quercetin 3,7,4'-trisulfate reduced F3-ST enzyme activity in cell cultures
2. quercetin 3-sulfate + 3'-phosphoadenylyl-sulfate => adenosine 3',5'-bisphosphate + H+ + quercetin-3,3'-bissulfate (EC 2.8.2.26; 2.8.2.26-RXN)
   enzyme: quercetin 3-sulfate 3'-sulfotransferase [Flaveria chlorifolia], gene not recorded
3. quercetin-3,3'-bissulfate + 3'-phosphoadenylyl-sulfate => adenosine 3',5'-bisphosphate + quercetin 3,3',7-trissulfate (EC 2.8.2.28; 2.8.2.28-RXN)
   no enzyme is linked to this step in the database
4. quercetin 3,3',7-trissulfate + 3'-phosphoadenylyl-sulfate => adenosine 3',5'-bisphosphate + H+ + quercetin 3 3',4',7-tetrasulfate (RXN-10132)
   no enzyme is linked to this step in the database
5. quercetin 3-sulfate + 3'-phosphoadenylyl-sulfate => adenosine 3',5'-bisphosphate + H+ + quercetin-3,4'-bissulfate (EC 2.8.2.27; 2.8.2.27-RXN)
   enzyme: quercetin 3-sulfate 4'-sulfotransferase [Flaveria chlorifolia], gene not recorded
   follows step 1
6. quercetin-3,4'-bissulfate + 3'-phosphoadenylyl-sulfate => adenosine 3',5'-bisphosphate + quercetin 3,4',7-trisulfate (RXN-10130)
   no enzyme is linked to this step in the database
7. quercetin 3,4',7-trisulfate + 3'-phosphoadenylyl-sulfate => adenosine 3',5'-bisphosphate + H+ + quercetin 3 3',4',7-tetrasulfate (RXN-10131)
   no enzyme is linked to this step in the database
8. S-adenosyl-L-methionine + quercetin => H+ + isorhamnetin + S-adenosyl-L-homocysteine (EC 2.1.1.42; RXN-8262)
   enzyme: quercetin 3'-O-methyltransferase [Mesembryanthemum crystallinum], encoded by G-27147; activated by Co2+, Mg2+, Zn2+, Ca2+; inhibited by Cu2+; evidence: PMID 12941960, 18342334. Note: The cDNA encoding for a cation (Mg2+) dependent phenylpropanoid and flavonoid O-methyltransferase (PFOMT) was identified by screening a cDNA library generated from irradiated leaves of Mesembryanthemum crystallinum using the caffeoyl-CoA OMT (CCoAOMT) from Stellaria longipes as probe. The gene was recombinant expressed in E. coli, partially purified and catalytic properties of the enzyme determined. Both partially purified native PFOMT and partially purified heterologous PFOMT were functional characterized and confirmed the promiscuous nature of the enzyme(s) with regard to substrate specificity which distinguishes PFOMT from the other members of the more substrate specific class I OMT's. It could be demonstrated that the recombinant PFOMT catalyzed single as well as dual O-methylation(s) with alternating regio-specificity in dependence on the substrates. However, PFOMT catalyzed O-methylation was restricted to the meta-position of aromatic vicinal dihydroxy groups. PFOMT catalyzed the single O-methylation of the flavonoid quercetin to yield isorhamnetin as well as the phenylpropanoids trans-caffeate, 1-O-caffeoyl-β-D-glucose and caffeoyl-CoA to form ferulate, 1-O-feruloyl-β-D-glucose and feruloyl-CoA, respectively. Especially the O-methylation of 1-O-caffeoyl-β-D-glucose is very unique and had not yet been reported. Furthermore, PFOMT catalyzed dual sequential O-methylations of the flavonoids quercetagetin, myricetin and gossypetin generating quercetagetin 3',6-dimethyl ether, syringetin and gossypetin 3',8-dimethyl ether via corresponding monomethylated intermediates which is also a unique feature of the PFOMT compared to other class I OMT's. The PFOMT has been suggested to form a subclade within the class I OMT's based on its broad substrate acceptance and phylogenetic analysis. Using site-directed mutagenesis, in silico docking experiments and crystalized PFOMT the reason behind the broad substrate range catalyzed by the dimeric PFOMT was found to lay in the structure of the N-terminus and a variable loop near the C-terminus. Only small changes in these two regions transformed the broad substrate specificity of the PFOMT into the narrow substrate specificity of a CCoAOMT.
   enzyme: quercetin 3'-O-methyltransferase [Oryza sativa], encoded by ROMT-9 (Os08g0157500); evidence: PMID 8651913, 16412485, 26082402, 17943312. Note: The ROMT-9 gene of rice was the second rice O-methyltransferase (OMT)-encoding gene to be characterized, after the NOMT gene, which encodes EC 2.1.1.232, naringenin 7-O-methyltransferase and participates in sakuranetin biosynthesis. The ROMT-9 gene was one of 19 genes containing a class 2 OMT domain found in the rice genome. It has the same binding site as EC 2.1.1.68, caffeate O-methyltransferase from Medicago sativa except for one amino-acid difference, an L-valine instead of an L-isoleucine. The gene was expressed in root, stem and leaf tissue. The gene was amplified from cDNA with a His6 tag and expressed in Escherichia coli, and the recombinant protein was purified to near homogeneity. Incubation of the purified protein with several substrates showed that it methylated 3'-hydroxylated flavonoids, including the flavanols (-)-catechin, myricetin and (+)-taxifolin, the flavanone (2S)-eriodictyol, and the flavones quercetin and luteolin, but not on flavonoids that lacked a 3'-OH group. Analysis of the products confirmed that they were methylated on the 3'-OH group. Kinetic analysis determined that the enzyme prefers flavonol or flavone to flavanone substrates. The enzyme was also unable to act on tamarixetin, (a quercetin derivative with a 4' methoxy group), but could act on rhamnetin (a quercetin derivative with a 7-methoxy group). In that study it was reported that the enzyme could transfer only one methyl group to myricetin (which also contains a 5'-OH group) and could not produce further methylation in other positions ad thus the enzyme was defined as a flavonoid 3'-O-methyltransferase. A subsequent study determined that ROMT-9 participates in tricin biosynthesis in rice. A rice T-DNA insertion mutant for ROMT-9 showed 46% reduction in tricin accumulation compared with the wild-type, while luteolin and selgin were increased by 6 and 9.5 times, respectively. Interestingly, incubation of the purified methyltransferase with selgin resulted in its conversion to tricin, suggesting that ROMT-9 also has 5'-hydroxylase activity, contradictory to the previous report. However, it is possible that other methyltransferases are responsible for the 5'-hydroxylation reaction, as both ROMT-15 and -ROMT-17were reported to hydroxylate myricetin and tricetin on both the 3' and the 5' hydroxyl groups. EC 2.1.1.267, flavonoid 3′,5′-methyltransferase
   enzyme: quercetin 3'-O-methyltransferase [Oryza sativa], encoded by ROMT-15; evidence: PMID 16412485, 17943312. Note: The ROMT-15 gene was one of 19 genes an O-methyltransferase (OMT) domain found in the rice genome. It was one of only two class I OMTs, which resemble EC 2.1.1.104, caffeoyl-CoA O-methyltransferase. Real-time PCR showed that the gene was expressed in stem and roots more than in other tissues. The gene was later cloned with as a glutathione S-transferase (GST) tag and expressed in Escherichia coli, and the recombinant protein was purified. Assays with potential substrates showed that the enzyme was active with both trans-caffeoyl-CoA and flavonoids. had the highest activity with 7,8-dihydroxyflavone, followed by myricetin, trans-caffeoyl-CoA, luteolin, tricetin, and 5-hydroxyferulate. The enzyme could not utilize the flavanones (2S)-naringenin, (+)-taxifolin and (2S)-eriodictyol, the flavone apigenin, and the flavonol kaempferol, suggesting that 2,3-double bond and hydroxyl groups at positions 3' and 4' are both required for catalytic activity. When acting on most flavonoids, the enzyme catalyzed a 3'-hydroxylation. However, after acting on tricetin and on myricetin, forming selgin and laricitrin, respectively, the enzyme catalyzed the 5'-hydroxylation of the prduct, forming tricin and syringetin, respectively. This activity is known as EC 2.1.1.175, tricin synthase. Unlike the wheat enzyme EC 2.1.1.169, tricetin 3′,4′,5′-O-trimethyltransferase, the enzyme did not catalyze a third hydroxylation reaction on tricin. The activity of the enzyme is metal-dependent, and Mg2+ is the best cation for catalytic activity, followed by Co2+ and Mn2+.
   enzyme: quercetin 3'-O-methyltransferase [Chrysosplenium americanum], encoded by OMT2; evidence: PMID 9514654. Note: The cDNA encoding a 3'-O-methyltransferase (OMT1) which was able to methylate both flavonoids and phenylpropanoids has been identified through screening a cDNA library generated from shoot tips of Chrysosplenium americanum. The cDNA was heterologously expressed in Escherichia coli and partially purified. Biochemical analysis of the 3'-O-methyltransferase showed the capability of OMT2 to methylate phenylpropanoids such as 5-hydroxyferulate (100% relative activity) and trans-caffeate (41.5%) to yield sinapate and ferulate, respectively. In addition, the flavonol quercetin (26.1%) was O-methylated to isorhamnetin. Finally, providing the flavone luteolin (30.8%) as substrate resulted in the formation of chrysoeriol. OMT2 was very similar to another methyltransferase (OMT1) isolated from Chrysosplenium americanum. The two 3'-O-methyltransferases differed in only 3 amino acid residues. However, the catalytic properties of the two OMT's were rather different with OMT1 being twice as efficient with flavonols as OMT2 which indicates a possible interaction of one or more of those amino acids with the catalytic domain hence modifying the overall reaction rate. Although OMT2 catalyzed phenylpropanoids to a higher degree than OMT1 the Km and turnover values indicate a preference for flavonoids over phenylpropanoids.
   enzyme: quercetin O-methyltransferase [Arabidopsis thaliana], encoded by AT4G26220; evidence: PMID 23416302, 23644174. Note: The CCoAOMT7 (AT4G26220) gene of Arabidopsis thaliana col belongs to a group of Mg2+-dependent low molecular weight (23–27 kDa) methyltransferases with a preference for caffeoyl coenzyme A esters known as CCoAOMTs. The gene was cloned and functionally expressed in Escherichia coli, and the recombinant protein was purified to homogeneity. The purified protein was able to methylate trans-caffeoyl-CoA as expected, but was much more active with luteolin (3-fold) and quercetin (2-fold). The enzyme was also active with the flavanone (2S)-eriodictyol (at half the activity with trans-caffeoyl-CoA). Rather unusally, the enzyme could methylate this substrate at either the 3' or 4' positions,forming homoeriodictyol and (2S)-hesperetin, respectively. The was used as part of an engineered pathway for the production of scopoletin. The recombinant E. coli strain was able to produce 6.6 mg/L scopoletin in 60 h when 1 mM trans-caffeate was fed, indicating that the enzyme is functional in vivo and can utilize the Escherichia coli endogenous S-adenosyl-L-methionine as the methyl donor.
   enzyme: quercetin 3'-O-methyltransferase [Arabidopsis thaliana], encoded by AT4G26220; evidence: PMID 23416302, 23644174. Note: The CCoAOMT7 (AT4G26220) gene of Arabidopsis thaliana col belongs to a group of Mg2+-dependent low molecular weight (23–27 kDa) methyltransferases with a preference for caffeoyl coenzyme A esters known as CCoAOMTs. The gene was cloned and functionally expressed in Escherichia coli, and the recombinant protein was purified to homogeneity. The purified protein was able to methylate trans-caffeoyl-CoA as expected, but was much more active with luteolin (3-fold) and quercetin (2-fold). The enzyme was also active with the flavanone (2S)-eriodictyol (at half the activity with trans-caffeoyl-CoA). Rather unusally, the enzyme could methylate this substrate at either the 3' or 4' positions,forming homoeriodictyol and (2S)-hesperetin, respectively. The was used as part of an engineered pathway for the production of scopoletin. The recombinant E. coli strain was able to produce 6.6 mg/L scopoletin in 60 h when 1 mM trans-caffeate was fed, indicating that the enzyme is functional in vivo and can utilize the Escherichia coli endogenous S-adenosyl-L-methionine as the methyl donor.
   enzyme: quercetin 3'-O-methyltransferase [Solanum habrochaites], encoded by MOMT1; evidence: PMID 21343428. Note: Utilizing a bioinformatics approach by screening a trichome EST library from secreting and storage glands of Solanum habrochaites a flavonol 3'/5'-methyltransferase (MOMT1) was identified and biochemically characterized. The cDNA encoding the flavonol 3'/5'-methyltransferase was expressed in Escherichia coli, purified to near homogeneity and its catalytic data obtained in assays with a collection of non-methylated and partially methylated flavonols. MOMT1 was able to methylate the 3'-position of myricetin to form laricitrin and further methylate the 5'-position of laricitrin yielding syringetin. In addition MOMT1 from Solanum habrochaites catalyzed the 3'-position of quercetin forming isorhamnetin, 3-O-methylquercetin to generate 3,3'-dimethylquercetin and rhamnetin yielding 7,3'-dimethylquercetin. However, MOMT1 did not methylate kaempferol or derivatives thereof confirming the classification as 3'/5'-methyltransferase. The flavonol 3'/5'-methyltransferase was active without Mg2+ or Mn2+. MOMT1 was only found in trichomes of Solanum habrochaites and was 3 to 12 fold higher expressed in secreting glands (type 1/4 glands) than in storage glands (type 6 glands).
   enzyme: flavonol 3'-O-methyltransferase [Arabidopsis thaliana], encoded by OMT1 (AT5G54160); inhibited by p-chloromercuribenzoate, Ni2+; evidence: PMID 10700397, 12777055. Note: This enzyme has been shown to act as a 3'-O-methyltransferase on a variety of substrates, based both on in vitro assays and mutant phenotypes. The substrates characterized to date are quercetin [PMID 10700397, 12777055], myricetin, and caffeic acid, 5-OH-ferulic acid, 5-OH-coniferaldehyde, and 5-OH-coniferyl alcohol. Another papers identifies the enzyme as a flavonol 3'-methyltransferase.
   enzyme: quercetin 3'-O-methyltransferase [Chrysosplenium americanum], encoded by OMT1; evidence: PMID 9514654. Note: The cDNA encoding a 3'-O-methyltransferase (OMT1) which was able to methylate both flavonoids and phenylpropanoids has been identified through screening a cDNA library generated from shoot tips of Chrysosplenium americanum. The cDNA was heterologously expressed in Escherichia coli and partially purified. Biochemical analysis of the 3'-O-methyltransferase showed the capability of OMT1 to methylate phenylpropanoids such as 5-hydroxyferulate (100% relative activity) and trans-caffeate (51.9%) to yield sinapate and ferulate, respectively. In addition, the flavonol quercetin (68.7%) was O-methylated to isorhamnetin. Finally, providing the flavone luteolin (90.8%) as substrate resulted in the formation of chrysoeriol. OMT1 was very similar to another methyltransferase (OMT2) isolated from Chrysosplenium americanum. The two 3'-O-methyltransferases differed in only 3 amino acid residues. However, the catalytic properties of the two OMT's were rather different with OMT1 being twice as efficient with flavonols as OMT2 which indicates a possible interaction of one or more of those amino acids with the catalytic domain hence modifying the overall reaction rate.
   enzyme: quercetin 3'-O-methyltransferase [Glycine max], encoded by SOMT-9; evidence: PMID 16777424. Note: The cDNA encoding a flavonol 3;-O-methyltransferase (SOMT-9) was identified screening the TIGR soybean gene index and recombinantly expressed in Escherichia coli. The purified heterologous enzyme position-specifically methylated the 3'-position (B-ring) of quercetin forming isorhamnetin and also accepted luteolin with 98% relative activity yielding chrysoeriol. The O-methyltransferase (OMT) belongs to a new group of OMT's which is between class I and II regarding their molecular weight and prefers and turns over flavonoids more efficiently. The comparison with other OMT's shows that SOMT-9 maintains conserved divalent ion and co-substrate binding sites but has divergent substrate binding sites.
9. isorhamnetin + 3'-phosphoadenylyl-sulfate => adenosine 3',5'-bisphosphate + H+ + isorhamnetin 3-sulfate (RXN-10138)
   enzyme: isorhamnetin 3-sulfotransferase [Flaveria bidentis], gene not recorded
10. isorhamnetin 3-sulfate + 3'-phosphoadenylyl-sulfate => H+ + adenosine 3',5'-bisphosphate + isorhamnetin 3, 4'-bisulfate (RXN-10244)
   enzyme: isorhamnetin 3-sulphate 4'-sulfotransferase [Flaveria chlorifolia], gene not recorded

Genes (9): AT3G45070, G-27147, ROMT-9, ROMT-15, OMT2, AT4G26220, MOMT1, OMT1, SOMT-9
